Viridiplantae: enzymatic reactions outside pathways, EC 3.3

Source: PlantCyc

Reactions:
- H2O + epoxide <=> a glycol + a glycol (EC 3.3.2.3; EPOXIDE-HYDROLASE-RXN)
   enzyme: epoxide hydrolase [Arabidopsis thaliana], encoded by AT2G26740
